EC 2.3.1.105: alkylglycerophosphate 2-O-acetyltransferase

Class: Transferases (EC 2.-.-.-) > Acyltransferases (EC 2.3.-.-) > Transferring groups other than amino-acyl groups (EC 2.3.1.-)
Reaction catalysed:
- a 1-O-alkyl-sn-glycero-3-phosphate + acetyl-CoA = a 1-O-alkyl-2-acetyl-sn-glycerol 3-phosphate + CoA
Rhea reactions: a 1-O-alkyl-sn-glycero-3-phosphate + acetyl-CoA = a 1-O-alkyl-2-acetyl-sn-glycerol 3-phosphate + CoA (RHEA:18557)
Comments:
- Involved in the biosynthesis of thrombocyte activating factor in animal tissues.
